Organism: Homo sapiens

Regulation collected from pathway and interaction resources:
1. NCOR2 (Nuclear receptor corepressor 2) activates [this gene product] [SIGNOR, SignaLink3; PMID 12897056, 23331499]
2. ARNT+HIF1A complex acts on [this gene product] [SPIKE; PMID 12354771]
3. BHLHE40 (Class E basic helix-loop-helix protein 40) inhibits [this gene product] [HPRD, Wang; PMID 15193144]
4. CTBP1 (C-terminal-binding protein 1) activates [this gene product] [SIGNOR; PMID 16287852]
5. MYC (Myc proto-oncogene protein) inhibits [this gene product] [SPIKE; PMID 17093053]
6. Signalling regulators without a cited paper, each activates [this gene product]: ARNT, HIF1A [Wang]
7. BHLHE40 (Class E basic helix-loop-helix protein 40) represses transcription of [this gene product] [ExTRI, GEREDB, SIGNOR; PMID 12624110, 14672706, 15147242, 16267380, 16462771]
8. CLOCK (Circadian locomoter output cycles protein kaput) induces transcription of [this gene product] [ExTRI, GEREDB, KEGG, TRRUST, DoRothEA confidence A; PMID 14672706, 15147242, 16267380, 16685415]
9. HIF1A (Hypoxia-inducible factor 1-alpha) induces transcription of [this gene product] [DoRothEA-A, ExTRI, FANTOM4, HTRIdb, PAZAR, RegNetwork, TFe, TRED, DoRothEA confidence A; PMID 12354771, 19828020]
10. E2F4 (Transcription factor E2F4) regulates transcription of [this gene product] [HTRIdb; PMID 17531812]
11. GLI1 (Transcription activator GLI1) induces transcription of [this gene product] [ExTRI, NTNU.Curated, TRRUST, DoRothEA confidence D; PMID 24165159]
12. GLI2 (Transcription activator GLI2) induces transcription of [this gene product] [ExTRI, NTNU.Curated, TRRUST, DoRothEA confidence D; PMID 24165159]
13. Binding partners, no direction known: [this gene product] [BioGRID, HINT, Lit-BM-17; PMID 22801492, 17487425, 23555304]; MYOD1 [HINT, HPRD; PMID 12657651, 17487425]

Intercellular roles and location: intracellular, transmembrane
SignaLink pathways: Notch

Target: BHLHE41
Identifier: Q9C0J9
Protein name: Class E basic helix-loop-helix protein 41